Possible Homo sapiens genes, matched automatically to the figure's text: B4GAT1, B3GAT3, DIO1, SULT1A2, DIO3, UGT1A5, UGT1A3, UGT1A4, UGT2A1, UGT1A9, UGT2A2, UGT2B10, UGT3A1

Caption: miRNA interaction analysis using IPA (© 2021-2021 QIAGEN) of miRNA Target Filtering program that uses results from TargetScan to identify the high-confidence putative miRNA targets. Figure shows miRNAs and their targets involved in thyroid hormone metabolic pathway II.
Paper: Differential Expression of Non-Coding RNA Signatures in Thyroid Cancer between Two Ethnic Groups. Kristiana Rood, et al. Curr Oncol. 2021 Oct;28(5):3610-3628. PMC8482137, F4
Pathway figure: Differential Expression of Non-Coding RNA Signatures in Thyroid Cancer between Two Ethnic Groups
